MNXR192546: Myo-Inositol:oxygen oxidoreductase

Reaction: D-glucuronate (MNXM1105765) + H(+) (MNXM1) + H2O (WATER) = myo-inositol (MNXM1105941) + O2 (MNXM735438)
Mass and charge balanced.
Compounds:
- D-glucuronate (MNXM1105765; chebi:58720), C6H9O7, charge -1, SMILES O=C([O-])[C@H]1OC(O)[C@H](O)[C@@H](O)[C@@H]1O
- H(+) (MNXM1; mnx:PROTON), H, charge 1, SMILES [H+]
- H2O (WATER; mnx:WATER), H2O, charge 0, SMILES [H]O[H]
- myo-inositol (MNXM1105941; chebi:17268), C6H12O6, charge 0, SMILES O[C@H]1[C@H](O)[C@@H](O)[C@H](O)[C@@H](O)[C@H]1O
- O2 (MNXM735438; chebi:15379), O2, charge 0, SMILES O=O
EC numbers: 1.13.99.1 (inositol oxygenase)

The same reaction in each source database:
- BiGG INOSTO (Myo-Inositol:oxygen oxidoreductase): D-Glucuronate + H+ + H2O H2O = Myo-Inositol + O2 O2
- KEGG R01184 (myo-inositol:oxygen oxidoreductase): myo-Inositol + Oxygen <=> D-Glucuronate + H2O
- Rhea 23696: myo-inositol + O2 = D-glucuronate + H2O + H(+)
- ModelSEED rxn00880 (myo-Inositol:oxygen oxidoreductase; Myo-inositol oxygenase; R01184): O2 + L-Inositol = H2O + H+ + Glucuronate
- ModelSEED rxn33148 (Myo-inositol oxygenase; myo-Inositol:oxygen oxidoreductase; rxn464_p): O2 + L-Inositol = H2O + H+ + Glucuronate
- ModelSEED rxn33155 (Myo-inositol oxygenase; myo-Inositol:oxygen oxidoreductase; rxn464_v): O2 + L-Inositol = H2O + H+ + Glucuronate
- VMH INOSTO: O2 + myo-inositol => Water + h + D-glucuronate
